Isoniazid (cpd04344) in ModelSEED biochemistry

formula C6H7N3O, charge 0, mass 137.0; SMILES NNC(=O)c1ccncc1; InChIKey QRXWMOHMRWLFEY-UHFFFAOYSA-N

Synonyms: INH; isoniazide; isonicotinate hydrazide; isonicotinic acid hydrazide; isonicotinylhydrazide

KEGG C07054; MetaCyc ISONIAZIDE

Formed in:
- H+ + Hydrazine + Isonicotinic acid => H2O + Isoniazid (rxn11779)
Consumed in:
- Acetyl-CoA + Isoniazid => CoA + N-Acetylisoniazid (rxn11776, EC 2.3.1.5)
- Pyruvate + Isoniazid => H2O + Isoniazid pyruvate (rxn11781)
- 2-Oxoglutarate + Isoniazid => H2O + Isoniazid alpha-ketoglutaric acid (rxn11782)
- H2O2 + 2 Isoniazid <=> 2 H2O + 2 Diimine + 2 isonicotinate acyl radical (rxn44505)